Regulator: MSS11
Species: Saccharomyces cerevisiae S288C
Database: Saccharomyces Genome Database
Regulator gene: YMR164C, Mss11p

Activated targets (9):
- FLO1 (YAR050W), flocculin FLO1: cellular response to glucose starvation
- YAP6 (YDR259C), Yap6p: microarray RNA expression level
- ECM34 (YHL043W), Ecm34p: microarray RNA expression level
- TIR3 (YIL011W), Tir3p: microarray RNA expression level
- FLO11 (YIR019C), Flo11p: cellular response to glucose starvation; nucleic acid binding, pseudohyphal growth; microarray RNA expression level; Northern assay
- MSS11 (YMR164C), Mss11p: microarray RNA expression level
- HMS1 (YOR032C), Hms1p: microarray RNA expression level
- CUP9 (YPL177C), Cup9p: reporter gene assay, pseudohyphal growth
- CMR3 (YPR013C), Cmr3p: microarray RNA expression level
